Data on one enzyme class from the literature (BRENDA) (part 10 of 17)
Reaction: nucleoside triphosphate + RNAn = diphosphate + RNAn+1
Inhibitors (-) in Reovirus sp.: 1-(2,5-difluorophenyl)-3-(2,5-difluorophenyl)triazene [Tonelli 2009]; 1-(2,5-difluorophenyl)-3-(3'-trifluoromethylphenyl)triazene [Tonelli 2009]; 1-(2,5-difluorophenyl)-3-phenyltriazene [Tonelli 2009]; 1-(2,5-difluorophenyl)azopyrrolidine [Tonelli 2009]; 1-(3,4-dichlorophenyl)azopyrrolidine [Tonelli 2009]; 1-(3-bromophenyl)azopiperidine [Tonelli 2009]; 1-(3-bromophenyl)azopyrrolidine [Tonelli 2009]; 1-(3-chloro)-3-phenyltriazene N-methyl [Tonelli 2009]; 1-(3-chlorophenyl)azopiperidine [Tonelli 2009]; 1-(3-chlorophenyl)azopyrrolidine [Tonelli 2009]; 1-(3-nitrophenyl)-3-(3'-nitrophenyl)triazene [Tonelli 2009]; 1-(3-nitrophenyl)-3-methyl-3-phenyltriazene [Tonelli 2009]; 1-(3-nitrophenyl)-3-phenyltriazene [Tonelli 2009]; 1-(3-nitrophenyl)azopiperidine [Tonelli 2009]; 1-(3-nitrophenyl)azopyrrolidine [Tonelli 2009]; 1-(3-trifluoromethylphenyl)azopyrrolidine [Tonelli 2009]; 1-(4-bromophenyl)azopiperidine [Tonelli 2009]; 1-(4-bromophenyl)azopyrrolidine [Tonelli 2009]; 1-(4-chlorophenyl)azopiperidine [Tonelli 2009]; 1-(4-chlorophenyl)azopyrrolidine [Tonelli 2009]; 1-(4-methoxyphenyl)azopyrrolidine [Tonelli 2009]; 1-(4-methylphenyl)-3-methyl-3-phenyltriazene [Tonelli 2009]; 1-(4-nitrophenyl)azopyrrolidine [Tonelli 2009]; 1-methyl-4-(2,5-difluorophenylazo)piperazine [Tonelli 2009]; 1-methyl-4-(phenylazo)piperazine [Tonelli 2009]; 1-phenyl-3-(3'-trifluoromethylphenyl)triazene [Tonelli 2009]; 1-phenyl-3-benzyltriazene [Tonelli 2009]; 1-phenyl-3-methyl-3-benzyltriazene [Tonelli 2009]; 1-phenyl-3-phenyltriazene [Tonelli 2009]; 1-phenyl-azopiperidine [Tonelli 2009]; 1-phenyl-azopyrrolidine [Tonelli 2009]; 1-phenylazo-4-oxopiperidine [Tonelli 2009]; 1-[1-(2,5-difluorophenyl)-3-(3-trifluoromethylphenyl)-triazen-3-yl]-N,N-dimethyl-3-propanamine [Tonelli 2009]; 1-[1-(2,5-difluorophenyl)-3-phenyltriazen-3-yl]-N,N-dimethyl-3-propanamine [Tonelli 2009]; 1-[1-(2,6-difluorophenyl)-3-phenyltriazen-3-yl]-N,N-dimethyl-3-propanamine [Tonelli 2009]; 1-[1-(3-nitrophenyl)-3-phenyltriazen-3-yl]-N,N-dimethyl-3-propanamine [Tonelli 2009]; 2'-C-ethynylcytidine [Tonelli 2009]; 2'-C-methylguanosine [Tonelli 2009]; 2,3-dimethyl-N-{[(1S,9aR)-9a-methyloctahydro-2H-quinolizin-1-yl]methyl}-4-[(E)-phenyldiazenyl]aniline [Tonelli 2009]; 2,3-dimethyl-N-{[(1S,9aR)-9a-methyloctahydro-2H-quinolizin-1-yl]methyl}-4-{(E)-[3-(trifluoromethyl)phenyl]diazenyl}aniline [Tonelli 2009]; 3-(3-nitrophenylazo)cytisine [Tonelli 2009]; 3-(4-chlorophenylazo)cytisine [Tonelli 2009]; 3-[(1S,9aR)-octahydro-2H-quinolizin-1-ylmethyl]-1-phenyl-3-(trifluoromethylphenyl)triazene [Tonelli 2009]
Inhibitors (-) in Reovirus sp.: 4-phenylazo-1-(phenyl)piperazine [Tonelli 2009]; 4-phenylazo-1-(pyrimidin-2'-yl)piperazine [Tonelli 2009]; 4-[(E)-(2,4-difluorophenyl)diazenyl]-N-[[(1S,9aR)-9a-methyloctahydro-2H-quinolizin-1-yl]methyl]-5,6,7,8-tetrahydronaphthalen-1-amine} [Tonelli 2009]; 4-[(E)-(2,5-difluorophenyl)diazenyl]-N-[[(1S,9aR)-9a-methyloctahydro-2H-quinolizin-1-yl]methyl]-5,6,7,8-tetrahydronaphthalen-1-amine} [Tonelli 2009]; 6-azauridine [Tonelli 2009]; acycloguanosine [Tonelli 2009]; Ethyl 4-(phenylazo)-piperazincarboxylate [Tonelli 2009]; RdRp inhibition and antiviral potencies of the inhibitor compounds, overview [Tonelli 2009]; Mycophenolic acid [Tonelli 2009]; N'-[4-(2,5-difluorophenylazo)phenyl]-N,N-dimethylpropane-1,3-diamine [Tonelli 2009]; N'-[4-(2,6-difluorophenylazo)phenyl]-N,N-dimethylpropane-1,3-diamine [Tonelli 2009]; N,N-dimethyl-1-(1,3-diphenyltriazen-3-yl)-3-propanamine [Tonelli 2009]; N,N-dimethyl-1-[1-(4-nitrophenyl)-3-phenyltriazen-3-yl]-3-propanamine [Tonelli 2009]; N,N-dimethyl-1-[1-phenyl-3-(3-trifluoromethylphenyl)triazen-3-yl]-3-propanamine [Tonelli 2009]; N,N-dimethyl-1-[3-phenyl-1-(p-tolyl)triazen-3-yl]-3-propanamine [Tonelli 2009]; N,N-dimethyl-N'-4-(4'-tolylazo)phenylpropane-1,3-diamine [Tonelli 2009]; N,N-dimethyl-N'-[4-(3-nitrophenylazo)phenyl]propane-1,3-diamine [Tonelli 2009]; N,N-dimethyl-N'-[4-(4-nitrophenylazo)phenyl]propane-1,3-diamine [Tonelli 2009]; N-[[(1S,9aR)-9a-methyloctahydro-2H-quinolizin-1-yl]methyl]-4-[(E)-phenyldiazenyl]-5,6,7,8-tetrahydronaphthalen-1-amine} [Tonelli 2009]; N-[[(1S,9aR)-9a-methyloctahydro-2H-quinolizin-1-yl]methyl]-4-[(E)-[3-(trifluoromethyl)phenyl]diazenyl]-5,6,7,8-tetrahydronaphthalen-1-amine} [Tonelli 2009]; ribavirin [Tonelli 2009]; [N,N-dimethyl-N'-(4-phenylazophenyl)]propane-1,3-diamine [Tonelli 2009]
Natural substrates and products in influenza A virus: nucleoside triphosphate + RNAn -> diphosphate + RNAn+1 [Zhang 2009, Dias 2009]; the RNA polymerase complex consists of three subunits, PB1, PB2, and PA. These polymerase subunits and nucleoprotein, together with the viral RNA, form the viral ribonucleoprotein complex, which is the minimum component for viral RNA replication and transcription [Kakugawa 2009]
Substrates and products in influenza A virus: ATP + RNAn -> diphosphate + RNAn+1 [Zhang 2009]; CTP + RNAn -> diphosphate + RNAn+1 [Zhang 2009]; GTP + RNAn -> diphosphate + RNAn+1 [Zhang 2009]; the RdRp catalyzes all the biochemical reactions of influenza virus transcription and replication in vitro, dinucleotide ApG and globin mRNA-primed transcription, de novo initiation/replication, and polyadenylation [Zhang 2009]; nucleoside triphosphate + RNAn -> diphosphate + RNAn+1 (in vitro transcription using the model RNA template, v84) [Zhang 2009]; UTP + RNAn -> diphosphate + RNAn+1 [Zhang 2009]; the polymerase protein also harbors an intrinsic RNA and DNA endonuclease activity that cleaves host mRNAs during cap-snatching, inhibited by 2,4-dioxo-4-phenylbutanoic and activated by Mn2+, with the amino-terminal 209 residues of the PA subunit containing the endonuclease active site, structure-function analysis, overview [Dias 2009]; nucleoside triphosphate + RNAn -> diphosphate + RNAn+1 (various RNA substrates: Alu RNA, 110 nucleotides of the Alu domain of Pyrococcus horikoshii SRP RNA, Candida albicans tRNAAsn, U-rich RNA (59-GGCCAUCCUGU7 CCCU11CU19-39)29, ph-RNA of 81 nucleotides30, and short ph-RNA of 36 nucleotides comprising just the conserved 3' and 5' ends with a short linker and circular single stranded DNA) [Dias 2009]; the heterotrimeric complex of PB1, PB2 and PA subunits cooperate in the transcription and replication of the viral genome, the N-terminal region of the PA subunit of two recent H5N1 strains can influence promoter binding and RNA polymerase activity as well as virulence of the strains, overview [Kashiwagi 2009]
Metals and ions in influenza A virus: Mg2+ (activates optimally at 8 mM, recombinant viral enzyme purified from insect cells) [Zhang 2009]
Activators (+) in influenza A virus: RanBP5 (a member of importin beta family, required for PB1/PA heterodimer import into the nucleus, where the active heterotrimer of the enzyme is formed) [Huet 2010]
Inhibitors (-) in influenza A virus: inhibition of the assembly of the viral nucleoprotein, by RuvB-like protein 2, RBL2, and subsequent inhibition of the formation of the viral ribonucleoprotein complex inhibits viral RNA replication, overview [Kakugawa 2009]
KM in influenza A virus: kinetic analysis of the recombinant enzyme complex [Zhang 2009]; 0.0027 mM for CTP (pH 8.0, 25°C, HCV JFH1a de novo transcription) [Zhang 2009]; 0.0047 mM for ATP (pH 8.0, 25°C, HCV JFH1a de novo transcription) [Zhang 2009]; 0.0075 mM for UTP (pH 8.0, 25°C, HCV JFH1a de novo transcription) [Zhang 2009]; 0.0107 mM for GTP (pH 8.0, 25°C, Influenza ApG-primed transcription) [Zhang 2009]; 0.022 mM for UTP (pH 8.0, 25°C, Influenza ApG-primed transcription) [Zhang 2009]; 0.0289 mM for CTP (pH 8.0, 25°C, Influenza ApG-primed transcription) [Zhang 2009]; 0.0332 mM for ATP (pH 8.0, 25°C, Influenza ApG-primed transcription) [Zhang 2009]; 0.087 mM for GTP (pH 8.0, 25°C, HCV JFH1a de novo transcription) [Zhang 2009]
Specific activity in influenza A virus: strains A/WSN/33, H1N1, and A/NT/60/68, H3N2, show standard RNA polymerase activity, while strains A/HongKong/156/97, H5N1, and A/Vietnam/1194/04, H5N1, show increased polymerase activity correlated with enhanced promoter binding. The N-terminal region of the PA subunit is the major determinant of this enhanced promoter activity [Kashiwagi 2009]
Function in influenza A virus: malfunction (impairing the nuclear import of PB2 by mutating its nuclear localization signal leads to abnormal formation of the trimeric polymerase in the cytoplasm) [Huet 2010]; efficient polymerase assembly is a limiting factor in the viability of reassortant viruses, mechanism of nuclear import and assembly of the three polymerase subunits, PB1, PB2, and PA, overview [Huet 2010]; physiological function (the enzyme is responsible for replication and transcription of the eight separate segments of the viral RNA genome in the nuclei of infected cells) [Dias 2009]; the RNA polymerase of influenza virus is a heterotrimeric complex of PB1, PB2 and PA subunits, which cooperate in the transcription and replication of the viral genome [Kashiwagi 2009]
Localisation in influenza A virus: nucleus (efficient polymerase assembly is a limiting factor in the viability of reassortant viruses, mechanism of nuclear import and assembly of the three polymerase subunits, PB1, PB2, and PA, overview. PB1 and PA form a dimer in the cytoplasm, which is imported into the nucleus, separately from PB2. The PB1/PA heterodimer is imported into the nucleus by RanBP5, a member of importin beta family. Once in the nucleus, the PB1/PA dimer associates with PB2 to form the trimeric polymerase) [Huet 2010]
Variants in influenza A virus: impairing the nuclear import of PB2 by mutating its nuclear localization signal leads to abnormal formation of the trimeric polymerase in the cytoplasm [Huet 2010]; L640D (the mutant of the PA subunit shows reduced transcriptional activity compared to the wild-type enzyme) [Obayashi 2008]; L666D (the mutant of the PA subunit shows reduced transcriptional activity compared to the wild-type enzyme) [Obayashi 2008]; V636S (the mutant of the PA subunit shows reduced transcriptional activity compared to the wild-type enzyme) [Obayashi 2008]; W706A (the mutant of the PA subunit shows reduced transcriptional activity compared to the wild-type enzyme) [Obayashi 2008]
Subunits in influenza A virus: heterotrimer (the RNA polymerase complex consists of three subunits, PB1, PB2, and PA. These polymerase subunits and nucleoprotein, together with the viral RNA, form the viral ribonucleoprotein complex, which is the minimum component for viral RNA replication and transcription) [Kakugawa 2009]; trimer (mechanism of nuclear import and assembly of the three polymerase subunits, PB1, PB2, and PA, overview. PB1 and PA form a dimer in the cytoplasm, which is imported into the nucleus separately from PB2. Once in the nucleus, the PB1/PA dimer associates with PB2 to form the trimeric polymerase. The strong interface that can be formed between the N-terminal extremity of PB2 and the C-terminal extremity of PB1 is present only in the fully assembled trimeric polymerase) [Huet 2010]; heterotrimer (the three subunits, PB1, PB2 and PA, are all required for both transcription and replication, PB1 carries the polymerase active site, PB2 includes the capped-RNA recognition domain, and PA, whose C-terminal domain consists of 13 alpha-helices and 9 beta-strands, is involved in assembly of the functional complex. The subunit interface is important for viral replication, overview) [Obayashi 2008]; heterotrimer (composed of three subunits, PA, PB1 and PB2) [Dias 2009]; heterotrimer (the RNA polymerase of influenza virus is a heterotrimeric complex of PB1, PB2 and PA subunits, which cooperate in the transcription and replication of the viral genome. The N-terminal region of the PA subunit of two recent H5N1 strains can influence promoter binding) [Kashiwagi 2009]
pH optimum in influenza A virus: 7-8.5 (wild-type enzyme, broad optimum) [Zhang 2009]; 8 (recombinant viral enzyme purified from insect cells) [Zhang 2009]; 8 (assay at) [Obayashi 2008, Dias 2009]
Temperature optimum in influenza A virus: 25 °C (recombinant viral enzyme purified from insect cells) [Zhang 2009]; 37 °C (assay at) [Dias 2009]
Temperature range in influenza A virus: 4-42 °C (28.7% at 4°C and 13.4% at 42°C of the activity at 25°C, no activity at 0°C) [Zhang 2009]
Crystal structure in influenza A virus: a large fragment of subunit PA bound to a fragment of subunit PB1, hanging dropn vapour diffusion method, 20°C, mixing of 0.001 ml of protein solution, containing 10 mg/ml protein in 20 mM Tris-HCl, pH 8.0, and 100 mM sodium chloride, and 0.001 ml of reservoir solution consisting of 100 mM Tris-HCl, pH 7.5, and 2.4 M sodium formate, X-ray diffraction structure determination and analysis at 2.3 A resolution [Obayashi 2008]; purified recombinant enzyme, at 20°C by the hanging drop method using a protein solution of 5-10 mg/ml protein in 20 mM Tris-HCl, pH 8.0, 100 mM NaCl and 2.5 mM MnCl2 and a reservoir composition of 1.2 M Li2SO4, 100 mM MES, pH 6.0, 10 mM Mg acetate and 3% ethylene glycol [Dias 2009]
Cloning in influenza A virus: recombinant expression of the viral His18-tagged enzyme components in Sf21AE and TN5 insect cells, establishing a single-round transcription system [Zhang 2009]; expression of His-tagged subunits PA and PB1 in Escherichia coli [Obayashi 2008]; expression of the recombinant enzyme in Escherichia coli [Dias 2009]
Purification in influenza A virus: recombinant viral His18-tagged enzyme components from Sf21AE and TN5 insect cells [Zhang 2009]; recombinant His-tagged subunits PA and PB1 from Escherichia coli by nickel affinity chromatography [Obayashi 2008]; recombinant enzyme from Escherichia coli by affinity chromatography and gel filtration [Dias 2009]
Natural substrates and products in Dengue virus: nucleoside triphosphate + RNAn -> diphosphate + RNAn+1 [Yap 2007a, Kamkaew 2015]; NS5 is the largest and the most conserved of the flavivirus proteins. It contains an N-terminal methyl transferase domain and a C-terminal RdRp domain. The main enzymatic activity observed in extracts of infected cells with endogenous templates is the elongation of already initiated RNA synthesis [Villordo 2009]
Substrates and products in Dengue virus: nucleoside triphosphate + RNAn -> diphosphate + RNAn+1 (homopolymer C as the template and biotinoligo(G)20 as the primer) [Yap 2007a]; nucleoside triphosphate + RNAn -> diphosphate + RNAn+1 (using homopolymer C as the template) [Yap 2007a]; nucleoside triphosphate + RNAn -> diphosphate + RNAn+1 [Yap 2007b, Lu 2017]; formation of an RNA-RNA complex between the 5' and 3' terminal nucleotides of the viral genome is necessary for polymerase activity, template specificity for a flavivirus RdRp, analysis and mechanism, overview. Viral protein NS5 has the ability to bind RNA with high affinity [Villordo 2009]; GTP + RNAn -> diphosphate + RNAn+1 (with poly(rC)) [Kamkaew 2015]
Metals and ions in Dengue virus: Zn (structure reveals the presence of two zinc ion binding motifs) [Yap 2007a]; Zn2+ (contains zinc, Zn2+ likely contributes to the structural stability of the region near motif E of the DENV 3 polymerase) [Yap 2007a]; Mg2+ (required) [Kamkaew 2015]; recombinant non-tagged RdRp does not require manganese ions to activate RNA polymerization [Kamkaew 2015]
Inhibitors (-) in Dengue virus: 3'-dGTP [Yap 2007a]; structure-based drug design of potent non-nucleoside inhibitors of Dengue viral RNA-dependent RNA polymerase, -ray-based fragment screening, overview. A biphenyl acetic acid fragment 3 binds in the palm subdomain of RdRp, 1000fold improvement in potency in vitro and acquired antidengue activity against all four serotypes with low micromolar EC50 in cell-based assays [Yokokawa 2016]; 3'-dUTP (incorporation of the 3'-deoxynucleotide triphosphate fully preventes extension of a product in the presence of the next correct ribonucleotide) [Lu 2017]; beta-D-2'-alpha-deoxy-2'-beta-fluoro-2'-C-methyluridine-5'-triphosphate (causes chain termination after incorporation into nascent RNA) [Lu 2017]; beta-D-2'-beta-C-ethynyluridine-5'-triphosphate (causes chain termination after incorporation into nascent RNA) [Lu 2017]; beta-D-2'-beta-C-methyluridine-5'-triphosphate (causes chain termination after incorporation into nascent RNA) [Lu 2017]
IC50 in Dengue virus: 0.00022 mM for 3'-dGTP [Yap 2007a]; 0.00033 mM for beta-D-2'-beta-C-ethynyluridine-5'-triphosphate (pH 7.5, 35°C) [Lu 2017]; 0.00068 mM for 3'-dUTP (pH 7.5, 35°C) [Lu 2017]; 0.00494 mM for beta-D-2'-beta-C-methyluridine-5'-triphosphate (pH 7.5, 35°C) [Lu 2017]; 0.05513 mM for beta-D-2'-alpha-deoxy-2'-beta-fluoro-2'-C-methyluridine-5'-triphosphate (pH 7.5, 35°C) [Lu 2017]
KM in Dengue virus: steady-state kinetics analysis of non-tagged DENV-2 RdRp in the presence of constant poly(rC) and Mg2+ concentrations [Kamkaew 2015]; 2.39 mM for GTP (pH 7.5, 30°C, recombinant nontagged enzyme) [Kamkaew 2015]
kcat in Dengue virus: 0.345 s-1 for GTP (pH 7.5, 30°C, recombinant nontagged enzyme) [Kamkaew 2015]
Function in Dengue virus: physiological function (probing of the entire Dengue genome for interactions via Y3H with viral RNA-dependent RNA polymerase reveals a dominant interaction as a loop-forming ACAG motif in the 3' positive-stranded terminus, RdRp recognizes the top loop of 3'-SL in both genomic forms, interactions sites coincides with known flaviviral recombination sites inside the viral protein-coding region. Specific recognition of the RNA element occurs via an arginine patch in the C-terminal thumb domain of enzyme RdRp. Disruption of the interaction results in loss of viral replication ability in cells. This unique RdRp-RNA interface is found throughout flaviviruses) [Hodge 2016]; physiological function (the RNA-dependent RNA polymerase activity resides in the C-terminal two-thirds of non-structural protein (NS) 5 responsible for the de novo synthesis of the viral RNA genome. RdRp specifically binds to the viral UTR) [Kamkaew 2015]
Localisation in Dengue virus: soluble [Kamkaew 2015]
Source tissue in Dengue virus: RdRp activity is associated with heavy cytoplasmic membrane fractions in the host cell, a large fraction of the polymerase is also found in the nucleus of DENV-infected cells [Villordo 2009]
Subunits in Dengue virus: monomer (1 * 60000, recombinant nontagged enzyme, SDS-PAGE) [Kamkaew 2015]
Molecular weight in Dengue virus: 104000 Da (gel filtration) [Yap 2007a]; 60000 Da [Kamkaew 2015]; 73200 Da (recombinant nontagged enzyme, gel filtration) [Kamkaew 2015]
pH optimum in Dengue virus: 7.5 (assay at) [Kamkaew 2015]
Temperature optimum in Dengue virus: 30 °C (assay at) [Kamkaew 2015]
Crystal structure in Dengue virus: hanging drop vapour diffusion method, using 0.1 M Tris-HCl at pH 8.5, 0.8 M potassium-sodium tartrate, 0.5% (w/v) PEG monomethyl ether 5000 [Yap 2007a]; hanging-drop vapor diffusion method at 4°C, three-dimensional structure of a catalytically active DENV RdRp domain determined to 1.85 A resolution by X-ray crystallography [Yap 2007a]; hanging drop vapour diffusion method, with 0.1 M Tris-HCl pH 8.5, 0.8 M potassium/sodium tartrate, and 0.5% (w/v) PEG monomethyl ether 5000 [Yap 2007b]
Cloning in Dengue virus: expressed in Escherichia coli BL21(DE3) cells [Yap 2007a]; expressed in Escherichia coli coli BL21 (DE3) cells [Yap 2007b]; bacterial production of the recombinant DENV-2 RdRp was difficult due to its low expression and solubility levels, recombinant expression of three different forms of DENV-2 RdRp as either N- or C-terminally His-tagged fusions, or without tag in Escherichia coli strains Rosetta (DE3) and BL21 (DE3). The presence of both the N- and C-terminal His-tag has a deleterious effect on polymerase activity, overview [Kamkaew 2015]; expression in Escherichia coli [Lu 2017]
Purification in Dengue virus: HisTrap HP column chromatography, 15S column chromatography, ultrafiltration, and Superdex 200 gel filtration [Yap 2007a]; HisTrap HP column chromatography, Source 15S column chromatography, and gel filtration [Yap 2007b]; three different recombinant forms of DENV-2 RdRp as either N- or C-terminally His-tagged fusions, or without tag from Escherichia coli strain s Rosetta (DE3) and BL21 (DE3) to homogeneity by nickel affinity and anion exchange chromatography, followed by gel filtration and ultracentrifugation [Kamkaew 2015]
Application in Dengue virus: pharmacology (the viral RNA polymerase is an attractive target for inhibition in the treatment of viral infections) [Kamkaew 2015]
Natural substrates and products in Qubevirus durum: nucleoside triphosphate + RNAn -> diphosphate + RNAn+1 (composed of one phage-coded polypeptide and three host-supplied polypeptides which function in the biosynthesis of proteins in the uninfected host. Two of theses polypeptides, protein elongation factors EF-Tu and EF-Ts, are required for initiation of transcription by replicase with all templates) [Brown 1976]; nucleoside triphosphate + RNAn -> diphosphate + RNAn+1 (Qbeta replicase is an RNA-dependent RNA polymerase responsible for replicating the RNA genome of coliphage Qbeta and plays a key role in the life cycle of the Qbeta phage) [Hosoda 2007]
Substrates and products in Qubevirus durum: nucleoside triphosphate + RNAn -> diphosphate + RNAn+1 (GTP and polyC) [Blumenthal 1979, Blumenthal 1982]; nucleoside triphosphate + RNAn -> diphosphate + RNAn+1 (synthesis of RNA in response to RNA template. An RNA primer can substitute for GTP to allow initiation. Mn2+ might reduce the template specificity by forming a complex with GTP that is more efficiently incorporated than is Mg*GTP with unfavored template) [Blumenthal 1982]; nucleoside triphosphate + RNAn -> diphosphate + RNAn+1 [Brown 1976, Ohki 1972, Blumenthal 1977]; GTP + RNAn -> diphosphate + RNAn+1 [Blumenthal 1977]; nucleoside triphosphate + RNAn -> diphosphate + RNAn+1 (when the nucleotide concentrations are low, C is incorporated at the fastest rate and G at the slowest. G-incorporation step largely limits the overall reaction rate) [Nakaishi 2002]; nucleoside triphosphate + RNAn -> diphosphate + RNAn+1 (kinetic model for the RNA replication reaction) [Hosoda 2007]
Metals and ions in Qubevirus durum: Mn2+ (Mn2+ might reduce the template specificity by forming a complex with GTP that is more efficiently incorporated than is Mg*GTP with unfavored template) [Blumenthal 1982]
Activators (+) in Qubevirus durum: host factor (hexameric host-coded protein of 12500 Da subunits is required for in vitro Qbeta RNA replication) [Blumenthal 1982]
Inhibitors (-) in Qubevirus durum: aurintricarboxylic acid (inhibits by competing with the template for binding to the enzyme, does not inhibit the elongation of preinitiated RNA chains) [Blumenthal 1982]; GTP (competitive inhibitor of initiation but not of elongation) [Blumenthal 1982]; Poly(U) (inhibits by competing with the template for binding to the enzyme, does not inhibit the elongation of preinitiated RNA chains) [Blumenthal 1982]; Polyethylene sulfonate (inhibits by competing with the template for binding to the enzyme, does not inhibit the elongation of preinitiated RNA chains) [Blumenthal 1982]; ppGpp (competitive inhibitor of initiation but not of elongation) [Blumenthal 1982]; delvomycin (the protein synthetic activity of the EF-Tu in the replicase complex is eliminated but the Qbeta RNA replicase activity is only slightly affected) [Brown 1976]; HgCl2 (inhibition is reversed by incubation with an excess amount of dithiothreitol and 2-mercaptoethanol) [Ohki 1972]; PCMB (inhibition is reversed by incubation with an excess amount of dithiothreitol and 2-mercaptoethanol. PCMB-inhibited enzyme is unable to synthesize RNA, but still maintains template-binding ability) [Ohki 1972]; GDP (competitive with GTP) [Blumenthal 1977]; ppGpp (competitive with GTP) [Blumenthal 1977]; ATP (reaction at the U-incorporation site is inhibited with inhibition constant 1.09 mM, reaction at the G-incorporation site is inhibited with inhibition constant 1.25 mM, reaction at the C-incorporation site is inhibited with inhibition constant 1.48 mM) [Nakaishi 2002]; CTP (reaction at the A-incorporation site is inhibited with inhibition constants of 2.7 mM) [Nakaishi 2002]; UTP (reaction at the A-incorporation site is inhibited with inhibition constants of 3.2 mM) [Nakaishi 2002]
Ki in Qubevirus durum: 0.1 mM for GDP (30°C) [Blumenthal 1977]; 0.25 mM for ppGpp (30°C) [Blumenthal 1977]
KM in Qubevirus durum: 0.012 mM for GTP (30°C) [Blumenthal 1977]; 0.02 mM for GTP (30°C, cross-linked enzyme) [Blumenthal 1977]
Subunits in Qubevirus durum: tetramer (the enzyme contains four nonidentical polypeptide chains, only one of which is a product of the phage genome. The other three subunits, present in uninfected cells are ribosomal protein S1 and protein synthesis elongation factors EF-Tu and EF-TS) [Blumenthal 1979]; tetramer (x * 35000 + x * 450000 + x * 650000 + x * 700000, the enzyme is composed of 4 nonidentical subunits, only the 65000 Da subunit is phage-coded. The 70000 Da protein is 30S ribosomal protein S1 and the other two are the protein synthesis elongation factors Tu and Ts) [Blumenthal 1982]; tetramer (composed of one phage-coded polypeptide and three host-supplied polypeptides) [Brown 1976]; Qbeta replicase is composed of the bacteriophage Qbeta catalytic beta-subunit as well as the Escherichia coli host translation elongation factors EF-Tu and EF-Ts [Kidmose 2010]
Molecular weight in Qubevirus durum: 35000 Da (x * 35000 + x * 450000 + x * 650000 + x * 700000, the enzyme is composed of 4 nonidentical subunits, only the 65000 Da subunit is phage-coded. The 70000 Da protein is 30S ribosomal protein S1 and the other two are the protein synthesis elongation factors Tu and Ts) [Blumenthal 1982]; 130000 Da (the low value compared to the sum of molecular weights of the four subunits is probably a result of an oblate shape conferred by ribosomal protein S1, glycerol gradient sedimentation) [Blumenthal 1982]; 215000 Da (SDS-PAGE of four polypeptides covalently cross-linked) [Blumenthal 1982]; 450000 Da (x * 35000 + x * 450000 + x * 650000 + x * 700000, the enzyme is composed of 4 nonidentical subunits, only the 65000 Da subunit is phage-coded. The 70000 Da protein is 30S ribosomal protein S1 and the other two are the protein synthesis elongation factors Tu and Ts) [Blumenthal 1982]; 650000 Da (x * 35000 + x * 450000 + x * 650000 + x * 700000, the enzyme is composed of 4 nonidentical subunits, only the 65000 Da subunit is phage-coded. The 70000 Da protein is 30S ribosomal protein S1 and the other two are the protein synthesis elongation factors Tu and Ts) [Blumenthal 1982]; 700000 Da (x * 35000 + x * 450000 + x * 650000 + x * 700000, the enzyme is composed of 4 nonidentical subunits, only the 65000 Da subunit is phage-coded. The 70000 Da protein is 30S ribosomal protein S1 and the other two are the protein synthesis elongation factors Tu and Ts) [Blumenthal 1982]
Thermal stability in Qubevirus durum: 30 °C (60 min, 40-60% loss of poly(G) polymerase activity, in presence of 2 mM guanine nucleotides loss of activity is up to 91% of the original specific activity) [Blumenthal 1977]
Stability in Qubevirus durum: the EF-Tu*Ts complex rather than the individual polypeptides functions in the renaturation of Qbeta replicase, treatment of pure EF-Tu with kiromycin prevents it from functioning in the renaturation of Qbeta replicase [Brown 1976]
Storage in Qubevirus durum: -20°C, enzyme concentration greater than 1 mg/ml, stable for more than 1 year [Blumenthal 1979]
Organic solvents in Qubevirus durum: urea (denaturation) [Blumenthal 1979, Blumenthal 1977]
Crystal structure in Qubevirus durum: structure of Qbeta replicase complex, to 2.5 A resolution. Qbeta replicase is composed of the bacteriophage Qbeta catalytic beta-subunit as well as the Escherichia coli host translation elongation factors EF-Tu and EF-Ts. The basic catalytic machinery in the viral subunit appears similar to other RNA-dependent RNA polymerases, while a C-terminal region of the beta-subunit engages in extensive interactions with EF-Tu and may contribute to the separation of the transient duplex formed between the template and the nascent product to allow exponential amplification of the phage genome [Kidmose 2010]
Cloning in Qubevirus durum: expression in Escherichia coli [Kidmose 2010]
Renaturation in Qubevirus durum: when the enzyme is denatured in 8 M urea, a maximum of about 40% of the poly(G) polymerase activity can be regained [Blumenthal 1979]; when the enzyme is denatured with 8 M urea, the rate of its renaturation following dilution in a high-salt buffer is inhibited by relatively low concentrations of GDP, ppGpp and GTP [Blumenthal 1977]

Enzyme: EC 2.7.7.48: RNA-directed RNA polymerase.
Protein in Reovirus sp.: Respiratory Enteric Orphan Virus type-1, Reo-1 [Tonelli 2009]
Names used in Reovirus sp.: RDRP [Tonelli 2009]; RNA-dependent RNA-polymerase [Tonelli 2009]
Protein in influenza A virus: from insect cells [Zhang 2009]; belongs to the Orthomyxoviridae family [Kakugawa 2009]; studied in [Huet 2010]; PA (P03433) [Obayashi 2008]; PA (P31343) (subunit P2; Victoria/3/1975, H3N2) [Dias 2009]; standard activity strains A/WSN/33, H1N1, and A/NT/60/68, H3N2, and increased activity strains A/HongKong/156/97, H5N1, and A/Vietnam/1194/04, H5N1 [Kashiwagi 2009]
Names used in influenza A virus: RDRP [Zhang 2009]; RNA polymerase [Zhang 2009, Obayashi 2008, Kashiwagi 2009]; RNA-dependent RNA polymerase [Huet 2010]; influenza polymerase PA [Dias 2009]
Protein in Dengue virus: pol (Q6DLV0) [Yap 2007a]; studied in [Yap 2007b, Yokokawa 2016, Lu 2017]; DENV [Villordo 2009]; a flavivirus [Hodge 2016]; P29991 (polyprotein; serotype 2, a flavivirus) [Kamkaew 2015]
Names used in Dengue virus: DENV 3 RdRp [Yap 2007a]; DENV RdRp [Yap 2007a, Yap 2007b]; NS5 protein [Yap 2007a]; NS5 protein (bifunctional and contains 900 amino acids. The S-adenosyl methionine transferase activity resides within its N-terminal domain, and residues 270 to 900 form the RNA-dependent RNA polymerase (RdRp) catalytic domain) [Yap 2007a]; RNA-dependent RNA polymerase [Yap 2007a, Yap 2007b, Hodge 2016, Yokokawa 2016, Kamkaew 2015, Lu 2017]; DENV 3 polymerase [Yap 2007b]; NS5 [Yap 2007b, Lu 2017]; RDRP [Villordo 2009, Hodge 2016, Yokokawa 2016, Kamkaew 2015]
Protein in Qubevirus durum: Escherichia coli infected with; QbetaamB86 [Blumenthal 1979]; Escherichia coli infected with; QbetaamB86; Qbetaam12 [Blumenthal 1982]; studied in [Brown 1976, Blumenthal 1977, Hosoda 2007]; Escherichia coli infected with [Ohki 1972, Nakaishi 2002]; Q8LTE0 [Kidmose 2010]
Names used in Qubevirus durum: Qbeta replicase [Hosoda 2007]

References:
[Blumenthal 1979] Blumenthal, T. Qbeta RNA replicase and protein synthesis elongation factors EF-Tu and EF-Ts (1979), Methods Enzymol., 60, 628-638.
[Blumenthal 1982] Blumenthal, T. Qbeta replicase (1982), The Enzymes, 3rd Ed. (Boyer, P. D. , ed. ), 15, 267-279.
[Brown 1976] Brown, S.; Blumenthal, T. Function and structure in ribonucleic acid Phage Qbeta ribonucleic acid replicase. Effect of inhibitors of EF-Tu on ribonucleic acid synthesis and renaturation of active enzyme (1976), J. Biol. Chem., 251, 2749-2753.
[Ohki 1972] Ohki, K.; Hori, K. Replication of viral nucleic acids. II. Inhibition of Q replicase by sulfhydryl-blocking reagents (1972), Biochim. Biophys. Acta, 281, 233-243.
[Blumenthal 1977] Blumenthal, T. Interaction of Qbeta RNA replicase with guanine nucleotides. Different modes of inhibition and inactivation (1977), Biochim. Biophys. Acta, 478, 201-208.
[Nakaishi 2002] Nakaishi, T.; Iio, K.; Yamamoto, K.; Urabe, I.; Yomo, T. Kinetic properties of Qb replicase, an RNA dependent RNA polymerase (2002), J. Biosci. Bioeng., 93, 322-327.
[Hosoda 2007] Hosoda, K.; Matsuura, T.; Kita, H.; Ichihashi, N.; Tsukada, K.; Yomo, T. Kinetic analysis of the entire RNA amplification process by Qbeta replicase (2007), J. Biol. Chem., 282, 15516-15527.
[Yap 2007a] Yap, T.L.; Xu, T.; Chen, Y.L.; Malet, H.; Egloff, M.P.; Canard, B.; Vasudevan, S.G.; Lescar, J. Crystal structure of the Dengue virus RNA-dependent RNA polymerase catalytic domain at 1.85-Angstrom resolution (2007), J. Virol., 81, 4753-4765.
[Yap 2007b] Yap, T.L.; Chen, Y.L.; Xu, T.; Wen, D.; Vasudevan, S.G.; Lescar, J. A multi-step strategy to obtain crystals of the dengue virus RNA-dependent RNA polymerase that diffract to high resolution (2007), Acta Crystallogr. Sect. F, F63, 78-83.
[Zhang 2009] Zhang, S.; Weng, L.; Geng, L.; Wang, J.; Zhou, J.; Deubel, V.; Buchy, P.; Toyoda, T. Biochemical and kinetic analysis of the influenza virus RNA polymerase purified from insect cells (2009), Biochem. Biophys. Res. Commun., 391, 570-574.
[Tonelli 2009] Tonelli, M.; Vazzana, I.; Tasso, B.; Boido, V.; Sparatore, F.; Fermeglia, M.; Paneni, M.S.; Posocco, P.; Pricl, S.; La Colla, P.; Ibba, C.; Secci, B.; Collu, G.; Loddo, R. Antiviral and cytotoxic activities of aminoarylazo compounds and aryltriazene derivatives (2009), Bioorg. Med. Chem., 17, 4425-4440.
[Kakugawa 2009] Kakugawa, S.; Shimojima, M.; Neumann, G.; Goto, H.; Kawaoka, Y. RuvB-like protein 2 is a suppressor of influenza A virus polymerases (2009), J. Virol., 83, 6429-6434.
[Huet 2010] Huet, S.; Avilov, S.V.; Ferbitz, L.; Daigle, N.; Cusack, S.; Ellenberg, J. Nuclear import and assembly of influenza A virus RNA polymerase studied in live cells by fluorescence cross-correlation spectroscopy (2010), J. Virol., 84, 1254-1264.
[Obayashi 2008] Obayashi, E.; Yoshida, H.; Kawai, F.; Shibayama, N.; Kawaguchi, A.; Nagata, K.; Tame, J.R.; Park, S.Y. The structural basis for an essential subunit interaction in influenza virus RNA polymerase (2008), Nature, 454, 1127-1131.
[Dias 2009] Dias, A.; Bouvier, D.; Crepin, T.; McCarthy, A.A.; Hart, D.J.; Baudin, F.; Cusack, S.; Ruigrok, R.W. The cap-snatching endonuclease of influenza virus polymerase resides in the PA subunit (2009), Nature, 458, 914-918.
[Kashiwagi 2009] Kashiwagi, T.; Leung, B.W.; Deng, T.; Chen, H.; Brownlee, G.G. The N-terminal region of the PA subunit of the RNA polymerase of influenza A/HongKong/156/97 (H5N1) influences promoter binding (2009), PLoS ONE, 4, e5473.
[Villordo 2009] Villordo, S.M.; Gamarnik, A.V. Genome cyclization as strategy for flavivirus RNA replication (2009), Virus Res., 139, 230-239.
[Kidmose 2010] Kidmose, R.T.; Vasiliev, N.N.; Chetverin, A.B.; Andersen, G.R.; Knudsen, C.R. Structure of the Qbeta replicase, an RNA-dependent RNA polymerase consisting of viral and host proteins (2010), Proc. Natl. Acad. Sci. USA, 107, 10884-10889.
[Hodge 2016] Hodge, K.; Tunghirun, C.; Kamkaew, M.; Limjindaporn, T.; Yenchitsomanus, P.T.; Chimnaronk, S. Identification of a conserved RNA-dependent RNA polymerase (RdRp)-RNA interface required for flaviviral replication (2016), J. Biol. Chem., 291, 17437-17449.
[Yokokawa 2016] Yokokawa, F.; Nilar, S.; Noble, C.G.; Lim, S.P.; Rao, R.; Tania, S.; Wang, G.; Lee, G.; Hunziker, J.; Karuna, R.; Manjunatha, U.; Shi, P.Y.; Smith, P.W. Discovery of potent non-nucleoside inhibitors of Dengue viral RNA-dependent RNA polymerase from a fragment hit using structure-based drug design (2016), J. Med. Chem., 59, 3935-3952.
[Kamkaew 2015] Kamkaew, M.; Chimnaronk, S. Characterization of soluble RNA-dependent RNA polymerase from dengue virus serotype 2: The polyhistidine tag compromises the polymerase activity (2015), Protein Expr. Purif., 112, 43-49.
[Lu 2017] Lu, G.; Bluemling, G.R.; Collop, P.; Hager, M.; Kuiper, D.; Gurale, B.P.; Painter, G.R.; De La Rosa, A.; Kolykhalov, A.A. Analysis of ribonucleotide 5-triphosphate analogs as potential inhibitors of Zika Virus RNA-dependent RNA polymerase by using nonradioactive polymerase assays (2017), Antimicrob. Agents Chemother., 61, e01967-16 .